# TGF-beta-2 complex
Organism: Homo sapiens
Complex Portal accession: CPX-605
Also called: Transforming growth factor beta-2; TGF-beta-2 homodimer; TGFB2 homodimer; TGFB2 complex
Assembly: Homodimer

Cytokine complex that plays an important role in embryogenesis, tissue development, cell proliferation, differentiation and maturation, immune regulation and carcinogenesis. Binding to form its receptor complex (CPX-834) results in the phosphorylation of TGFBR1 on Thr-185 and Thr-186 by the constitutively active TGFBR2. Activated TGFBR1 phosphorylates SMAD2 (Q15796) which dissociates from the receptor and activates the canonical SMAD-dependent TGF-beta signaling cascade. Involved in wound healing, bone formation and modulation of immune functions. Has suppressive effects on interleukin-2 dependent T-cell growth.

Properties: The 414 amino acid precursor protein is post-translationally cleaved yielding a 112 C-terminal residue proteins which forms a 25 kDa homodimer. Buried surface: 1800 A2.

Gene Ontology: transforming growth factor beta receptor signaling pathway (GO:0007179); transforming growth factor beta receptor binding (GO:0005160); transforming growth factor beta complex (GO:0099126); extracellular matrix structural constituent (GO:0005201); extracellular matrix (GO:0031012)

Components:
- TGFB2 processed chain (Transforming growth factor beta-2 proprotein, UniProt P61812-PRO_0000033785), 2 copies

Disease: Cancer [MONDO:0004992]: a malignant neoplasm in which new abnormal tissue grow by excessive cellular division and proliferation more rapidly than normal and continues to grow after the stimuli that initiated the new growth cease. TGFbeta acts as tumor suppressor in normal epithelium inhibiting cell proliferation and induces apoptosis. In later stages of tumor progression TGF-beta signaling has pro-oncogenic function.; Loeys-Dietz syndrome [MONDO:0018954]: autosomal dominant syndrome characterized by the association of aortic aneurysms, hypertelorism (widely spaced eyes), cleft palate and/or bifid uvula and generalized arterial tortuosity. Other findings include craniosynostosis, exotropy, micrognathia and retrognathia, structural brain abnormalities, intellectual deficit, congenital heart disease, translucent skin, joint hyperlaxity and aneurysm with dissection throughout the arterial tree.
PDB structures: 6i9j, 2tgi, 4kxz
Evidence: physical interaction evidence used in manual assertion (ECO:0000353); wwpdb:1tfg
References: PMID 1631557, PMID 1641027, PMID 22943793, PMID 25209176, PMID 20207738, PMID 1333888, PMID 18358889, PMID 18243111